MNXR110605: R06877

Reaction: 3,3',5-tribromobisphenol A = 3,3'-dibromobisphenol A + bromide
Not balanced or not checked.
EC numbers: 1.97.1.-

The same reaction in each source database:
- KEGG R06877: Tribromobisphenol A <=> Dibromobisphenol A + Hydrobromic acid
- ModelSEED rxn04686 (R06877): 2 H+ + Tribromobisphenol A = HBr + Dibromobisphenol A
